Organism: Rattus norvegicus
Source: PhosphoSitePlus regulatory sites

Modified sites with a known effect (1):
- S504 phosphorylation: SSDTEQPsPTSGGGK | function: intracellular localization | process: translation, induced | note: increased in Bassoon-positive synaptic areas,  up-regulation of PKM? | PMID 28874824

Protein: Eif4b (eukaryotic translation initiation factor 4B)
Protein type: RNA-binding; Translation; Translation initiation
UniProt: Q5RKG9
